Cytoskeleton
Organism: Homo sapiens
Source: UniProt location, location

Members (1410):
- AAAS, ABI1, ABI2, ABL1, ABL2, ABLIM1, ABRA, ABRAXAS2, ACOT13, ACTA1, ACTA2, ACTB, ACTBL2, ACTC1, ACTG1, ACTG2, ACTL7A, ACTL7B, ACTL8, ACTL9, ACTN1, ACTN4, ACTR10, ACTR1A, ACTR1B, ACTR2, ACTR3, ACTR3B, ACTR6, ACTRT1, ACTRT2, ACTRT3, ADCY10, ADD1, ADD2, ADD3, AFAP1, AFAP1L1, AFG2A, AFG2B, AGBL2, AGBL4, AGBL5, AHI1, AIF1, AIF1L, AJUBA, AK8, AKAP11, AKAP12
- AKAP9, AKNA, ALDOB, ALMS1, ALPK1, AMBRA1, AMPH, ANAPC5, ANAPC7, ANK1, ANK2, ANK3, ANKRA2, ANKRD53, ANLN, ANXA11, APBB1IP, APC, APC2, APPBP2, ARAP3, ARC, ARFGEF2, ARHGAP21, ARHGAP24, ARHGAP35, ARHGEF18, ARHGEF2, ARL13B, ARL2, ARL2BP, ARL3, ARL6, ARL6IP5, ARL8A, ARL8B, ARMC9, ARPC1A, ARPC1B, ARPC2, ARPC3, ARPC4, ARPC5, ARPC5L, ASB2, ASPM, ATAT1, ATF4, ATF5, ATM
- ATP6V1D, ATXN10, ATXN7, AUNIP, AURKA, AURKB, AURKC, AUTS2, AVIL, B9D1, B9D2, BAIAP2, BAIAP2L1, BBLN, BBOF1, BBS1, BBS2, BBS4, BBS5, BBS7, BBS9, BCAS3, BCCIP, BCL2L1, BCL2L10, BEX4, BFSP1, BFSP2, BICD2, BICDL1, BIN3, BIRC5, BIRC6, BLOC1S2, BOD1, BOD1L2, BRCA2, BRCC3, BRK1, BRSK1, BRSK2, BRWD1, BSN, BUB1B, C10orf90, C11orf97, C2CD3, CABCOCO1, CABP1, CABYR
- CADPS2, CALCOCO2, CALD1, CALM1, CALM2, CALM3, CAMK2B, CAMSAP1, CAMSAP2, CAMSAP3, CAPN6, CAPZA1, CAPZA3, CAPZB, CARMIL1, CARMIL2, CASS4, CATIP, CBY1, CC2D1A, CC2D2A, CCAR2, CCDC102B, CCDC112, CCDC116, CCDC117, CCDC120, CCDC124, CCDC13, CCDC14, CCDC141, CCDC146, CCDC15, CCDC18, CCDC181, CCDC22, CCDC28B, CCDC38, CCDC39, CCDC42, CCDC57, CCDC6, CCDC61, CCDC65, CCDC66, CCDC68, CCDC69, CCDC78, CCDC8, CCDC81
- CCDC85B, CCDC88A, CCDC88B, CCDC92, CCIN, CCNB1, CCNF, CCP110, CCSAP, CCSER2, CCT4, CCT5, CCT8, CD2AP, CDC14A, CDC16, CDC20, CDC25B, CDC27, CDC42, CDC42EP1, CDC42EP2, CDC42EP3, CDC42EP4, CDC42EP5, CDC42SE1, CDC42SE2, CDCA8, CDK1, CDK10, CDK2, CDK5RAP2, CDK5RAP3, CDK6, CDKL5, CENATAC, CENPE, CENPF, CENPV, CEP104, CEP112, CEP120, CEP126, CEP128, CEP131, CEP135, CEP152, CEP162, CEP164, CEP170
- CEP170B, CEP19, CEP192, CEP20, CEP250, CEP290, CEP295, CEP350, CEP41, CEP43, CEP44, CEP55, CEP57, CEP57L1, CEP63, CEP68, CEP70, CEP72, CEP76, CEP78, CEP83, CEP85, CEP85L, CEP89, CEP95, CEP97, CETN1, CETN2, CETN3, CFAP100, CFAP107, CFAP126, CFAP141, CFAP144, CFAP144P1, CFAP157, CFAP161, CFAP184, CFAP20, CFAP206, CFAP210, CFAP221, CFAP251, CFAP263, CFAP276, CFAP298, CFAP300, CFAP410, CFAP43, CFAP44
- CFAP45, CFAP46, CFAP47, CFAP52, CFAP53, CFAP54, CFAP57, CFAP58, CFAP61, CFAP68, CFAP70, CFAP73, CFAP74, CFAP77, CFAP90, CFAP91, CFAP95, CFAP96, CFL1, CFL2, CHAMP1, CHD3, CHD4, CHEK1, CHP1, CIAO2B, CIB1, CIBAR1, CIBAR2, CILK1, CIMAP1A, CIMIP2A, CIMIP2B, CIMIP2C, CIMIP3, CIR1, CKAP2, CKAP2L, CKAP4, CKAP5, CLASP1, CLASP2, CLIC4, CLIC5, CLIP1, CLIP2, CLNS1A, CLTA, CLTC, CLXN
- CNTLN, CNTRL, CNTROB, COBL, CORO1A, CORO1B, CORO1C, CORO2B, COTL1, CPAP, CPLANE2, CRACR2A, CRMP1, CROCC, CSAG1, CSNK1A1, CSNK1D, CSPP1, CSRP3, CSTPP1, CTDP1, CTNNA1, CTNNA2, CTNNA3, CTNNAL1, CTNNB1, CTTN, CTTNBP2NL, CUL3, CUL7, CYB5D1, CYLC1, CYLC2, CYLD, CYS1, DAAM1, DAG1, DAPK1, DAPK3, DAW1, DBNL, DCAF1, DCAF12, DCDC1, DCDC2, DCLK2, DCLRE1B, DCTN1, DCTN2, DCTN3
- DCTN4, DCTN5, DCTN6, DCUN1D5, DDX11, DDX3X, DEF6, DENND2A, DGKG, DGKQ, DHX9, DIAPH1, DIDO1, DISC1, DIXDC1, DLG5, DLGAP5, DMD, DMTN, DNAAF1, DNAH1, DNAH10, DNAH11, DNAH12, DNAH14, DNAH17, DNAH2, DNAH3, DNAH5, DNAH6, DNAH7, DNAH8, DNAH9, DNAI1, DNAI2, DNAI4, DNAJC24, DNAJC7, DNAL1, DNAL4, DNM2, DNM3, DNMBP, DOCK2, DPYSL2, DRC1, DRC12, DRC3, DRC7, DST
- DTL, DUSP21, DUSP3, DYDC1, DYNC1H1, DYNC1I1, DYNC1I2, DYNC1LI1, DYNC1LI2, DYNC2H1, DYNC2I1, DYNC2I2, DYNC2LI1, DYNLL1, DYNLL2, DYNLRB1, DYNLRB2, DYNLT1, DYNLT2, DYNLT3, DYNLT4, DYRK3, DZANK1, DZIP1, DZIP1L, ECPAS, ECT2, EEF1AKMT3, EFCAB2, EFCAB6, EFHB, EFHC1, EFHC2, ELMOD3, EML1, EML2, EML3, EML4, EML5, EML6, ENAH, ENC1, ENKD1, ENKUR, ENTR1, EPB41, EPB41L1, EPB41L2, EPB41L3, EPB41L4A
- EPB42, EPPK1, ERC1, ERC2, ERCC2, ERCC6L2, ERMN, ESPN, EVC, EVC2, EVI5, EVL, EVPL, EXOC4, EYS, EZR, FAAH, FAM107A, FAM110A, FAM110B, FAM110C, FAM161A, FAM184A, FAM234B, FAM83D, FAM83H, FANK1, FBF1, FBLIM1, FBXL13, FBXL7, FBXO31, FBXO5, FER, FERMT1, FERMT2, FES, FEZ1, FGD1, FGD2, FGD3, FGD4, FGD5, FGD6, FGR, FHOD1, FHOD3, FIGN, FILIP1, FIRRM
- FKBP4, FLCN, FLII, FLNA, FLNB, FLNC, FMN2, FNBP1, FNBP1L, FRMD4A, FRMD4B, FRY, FSCN1, FSCN2, FSCN3, FSD1, FTCD, FUZ, GABARAP, GABARAPL1, GABARAPL3, GAN, GAPDH, GAS2, GAS2L1, GAS2L2, GAS2L3, GAS8, GDPD2, GIT1, GLG1, GNAI1, GNAI2, GNAI3, GOLGA2, GPER1, GPHN, GPSM2, GRIN2B, GSN, GTSE1, HAP1, HASPIN, HAUS1, HAUS2, HAUS3, HAUS4, HAUS5, HAUS6, HAUS7
- HAUS8, HDAC6, HECW2, HEPACAM2, HERC2, HMMR, HNRNPU, HOOK1, HOOK2, HOOK3, HSF1, HSPA1A, HSPA1B, HSPA2, HSPB1, HYDIN, HYLS1, IFT122, IFT140, IFT20, IFT43, IFT46, IFT57, IFT80, IFT81, IFT88, IK, ILK, INCENP, INO80, INPP5D, INPP5E, INPPL1, INTU, INVS, IPP, IQCA1, IQCB1, IQCD, IQCG, IQUB, IRAG2, IST1, ITGB1BP1, ITPKA, ITPKB, IVNS1ABP, JADE1, JAKMIP1, JMY
- JTB, JUP, KALRN, KANSL1, KANSL3, KAT2A, KAT2B, KAT5, KATNA1, KATNAL1, KATNAL2, KATNB1, KATNBL1, KATNIP, KAZN, KBTBD8, KCNAB2, KCNC3, KHDC3L, KIAA0586, KIAA0753, KIAA1217, KIF11, KIF12, KIF13A, KIF13B, KIF14, KIF15, KIF16B, KIF17, KIF18A, KIF18B, KIF19, KIF1A, KIF1B, KIF1C, KIF20A, KIF20B, KIF21A, KIF21B, KIF22, KIF23, KIF24, KIF25, KIF26A, KIF26B, KIF27, KIF2A, KIF2B, KIF2C
- KIF3A, KIF3B, KIF3C, KIF4A, KIF4B, KIF5A, KIF5B, KIF5C, KIF6, KIF7, KIF9, KIFBP, KIFC1, KIFC2, KIFC3, KITLG, KIZ, KLC1, KLC2, KLC3, KLC4, KLHL1, KLHL2, KLHL21, KLHL22, KLHL3, KLHL4, KLHL41, KLHL42, KLHL5, KMT2E, KNSTRN, KNTC1, KRIT1, KRT71, KY, LASP1, LATS1, LATS2, LCA5, LCP1, LDB3, LEMD2, LIMA1, LIMCH1, LIMK1, LIMK2, LLGL1, LMOD1, LMOD2
- LMOD3, LRGUK, LRRC23, LRRC26, LRRC45, LRRC49, LRRCC1, LRRK2, LRWD1, LSM14A, LUZP1, LZTS2, LZTS3, MACF1, MAD1L1, MAD2L1, MAD2L1BP, MAD2L2, MAEA, MAGI2, MAK, MAP10, MAP1A, MAP1B, MAP1LC3A, MAP1LC3B, MAP1LC3B2, MAP1LC3C, MAP1S, MAP2, MAP2K1, MAP2K6, MAP3K11, MAP4, MAP6, MAP6D1, MAP7, MAP7D1, MAP7D2, MAP7D3, MAP9, MAPK1, MAPK15, MAPKBP1, MAPRE1, MAPRE2, MAPRE3, MAPT, MARCKS, MARCKSL1
- MARK1, MARK2, MARK4, MARVELD1, MAST1, MAST2, MASTL, MATCAP1, MCPH1, MCRS1, MDM1, MEFV, MIB1, MICAL1, MICAL3, MICALL1, MICALL2, MID1, MID1IP1, MID2, MISP, MKKS, MKS1, MLF1, MLLT11, MMS19, MNS1, MPHOSPH9, MPLKIP, MPP2, MPRIP, MSN, MSRB1, MTA1, MTCL1, MTCL2, MTSS1, MTUS2, MVB12A, MYCBP2, MYH9, MYL9, MYLK, MYO10, MYO15A, MYO18A, MYO19, MYO1E, MYO3A, MYO3B
- MYO7A, MYO7B, MYO9B, MYOT, MYZAP, MZT1, MZT2A, MZT2B, NAV1, NCKAP5L, NDE1, NDEL1, NDRG1, NEB, NEDD1, NEDD9, NEFH, NEFL, NEFM, NEIL1, NEK1, NEK2, NEK6, NEK7, NEK8, NEURL4, NEXN, NFS1, NIN, NINL, NLRP3, NME3, NME5, NME7, NME9, NOS3, NOSTRIN, NPHP1, NPHP4, NPM1, NR1I3, NR3C1, NSFL1C, NSMF, NSUN2, NUBP1, NUBP2, NUDC, NUDCD2, NUMA1
- NUP62, NUP85, NUSAP1, OBSL1, ODAD1, ODAD2, ODAD3, ODAD4, ODF1, ODF2, ODF2L, OFD1, OSBPL10, PACRG, PACSIN2, PAFAH1B1, PAK1, PALLD, PARD3, PARD6A, PARP3, PARP4, PARVA, PARVB, PARVG, PBXIP1, PCM1, PCNT, PDCD6IP, PDE4D, PDE4DIP, PDE6D, PDLIM1, PDLIM4, PDLIM7, PDXP, PEAK1, PFN1, PFN2, PFN3, PGM5, PHF1, PIAS1, PIBF1, PICK1, PIDD1, PIERCE1, PIERCE2, PIN4, PJA2
- PKHD1, PKN2, PKP4, PLA2G3, PLEC, PLEK2, PLEKHA7, PLEKHG3, PLEKHG6, PLEKHH2, PLK1, PLK2, PLK3, PLK4, POC1A, POC1B, POC5, POTEKP, PPL, PPP1CC, PPP1R12A, PPP1R12B, PPP1R12C, PPP1R18, PPP1R35, PPP1R42, PPP1R9A, PPP1R9B, PPP2CA, PPP2CB, PPP2R2B, PPP4C, PPP4R2, PPP4R3A, PPP4R3B, PRC1, PREPL, PRKCE, PROSER3, PRPF19, PRPH, PSKH1, PSRC1, PSTPIP1, PTK2, PTP4A1, PTPN13, PTPN14, PTPN20, PTPN21
- PTPN23, PTPN3, PTPN4, PTPN7, PXN, RAB10, RAB11FIP3, RAB11FIP4, RAB24, RAB28, RAB29, RAB34, RAB3IP, RAB6C, RAB8A, RABEP2, RABGAP1, RABL2B, RAC3, RACGAP1, RAD18, RAD21, RAD51, RAD51D, RAE1, RAI14, RALBP1, RANGAP1, RAPH1, RAPSN, RASSF1, RASSF10, RASSF3, RASSF5, RASSF7, RBBP6, RCC2, RDX, RELB, RFLNA, RFLNB, RGCC, RGS14, RHOA, RHOF, RIBC1, RIBC2, RIF1, RIGI, RILPL1
- RILPL2, RIMBP3, RIMBP3B, RIMBP3C, RIN1, RIPOR2, RITA1, RMDN1, RMDN2, RMDN3, RND1, RNF128, RNF19A, ROCK1, ROCK2, RP1, RP1L1, RPGR, RPGRIP1L, RPS3, RPS7, RRP7A, RSPH1, RSPH10B, RSPH10B2, RSPH14, RSPH3, RSPH4A, RSPH6A, RSPH9, RTN2, RTRAF, RTTN, RUSC1, RUVBL1, S100A12, S100A8, S100A9, SAC3D1, SASS6, SAXO1, SAXO4, SBDS, SCIN, SCLT1, SCYL1, SDCBP, SDCCAG8, SEPTIN1, SEPTIN10
- SEPTIN11, SEPTIN12, SEPTIN14, SEPTIN2, SEPTIN3, SEPTIN5, SEPTIN6, SEPTIN7, SEPTIN8, SEPTIN9, SFI1, SGCA, SGCB, SGCD, SGCE, SGCG, SGCZ, SGO1, SH3KBP1, SHCBP1, SHCBP1L, SHROOM1, SHROOM2, SHROOM3, SHROOM4, SHTN1, SIPA1L1, SIRT2, SKA1, SKA2, SKA3, SLAIN1, SLAIN2, SLF1, SLMAP, SMTN, SNCG, SNTA1, SNTB1, SNTB2, SNTG1, SNTG2, SNX10, SORBS1, SORBS3, SPACA9, SPAG16, SPAG17, SPAG4, SPAG5
- SPAG6, SPAG8, SPAST, SPATA7, SPATC1, SPDL1, SPECC1L, SPEF1, SPICE1, SPIRE1, SPIRE2, SPMIP10, SPMIP11, SPMIP4, SPMIP5, SPMIP6, SPMIP8, SPMIP9, SPOUT1, SPRY2, SPTA1, SPTAN1, SPTB, SPTBN1, SPTBN2, SPTBN4, SPTBN5, SRC, SRCIN1, SSH1, SSH2, SSH3, SSNA1, SSX1, SSX2IP, STARD9, STIL, STIM1, STK3, STK33, STK36, STK38L, STMN1, STOM, STOML2, STOX1, STX1B, SVBP, SVIL, SWAP70
- SYBU, SYMPK, SYNE1, SYNE2, SYNJ2, SYNM, SYNPO, SYNPO2, SYNPO2L, TACC1, TACC2, TACC3, TAOK2, TAPT1, TBC1D21, TBC1D31, TBCA, TBCB, TBCCD1, TBCD, TBCE, TBCEL, TBCK, TCHP, TCP1, TCP11L2, TCTE1, TCTN1, TCTN2, TEC, TEDC1, TEDC2, TEK, TEKT1, TEKT2, TEKT3, TEKT4, TEKT5, TEKTIP1, TEKTL1, TENM1, TENT5C, TERF1, TESK1, TEX9, TGFB1I1, TLK2, TLN1, TLN2, TM4SF19
- TM9SF2, TMEM201, TMEM216, TMEM67, TMOD1, TMOD2, TMOD3, TMOD4, TMSB10, TMSB15A, TMSB15B, TMSB15C, TMSB4X, TMSB4Y, TMUB1, TNIK, TNKS, TNKS1BP1, TNS1, TNS4, TOGARAM1, TOPBP1, TOR1A, TP53, TPGS1, TPGS2, TPM1, TPM2, TPM3, TPM4, TPPP, TPPP3, TPR, TPX2, TRADD, TRAF3IP1, TRAF4, TRAPPC14, TRIB2, TRIM36, TRIM43, TRIM46, TRIM54, TRIM67, TRIM69, TRIM75, TRIM9, TRIOBP, TRIP10, TRIP11
- TRIP4, TRIP6, TSG101, TSGA10, TSKS, TSSK2, TSSK6, TTBK2, TTC17, TTC21B, TTC23L, TTC28, TTC29, TTC8, TTLL1, TTLL11, TTLL12, TTLL3, TTLL4, TTLL5, TTLL6, TTLL7, TTLL8, TTLL9, TUBA1A, TUBA1B, TUBA1C, TUBA3C, TUBA3D, TUBA3E, TUBA4A, TUBA4B, TUBA8, TUBAL3, TUBB, TUBB1, TUBB2A, TUBB2B, TUBB3, TUBB4A, TUBB4B, TUBB6, TUBB8, TUBB8B, TUBD1, TUBE1, TUBG1, TUBG2, TUBGCP2, TUBGCP3
- TUBGCP4, TUBGCP5, TUBGCP6, TWF1, TWF2, TXNDC9, UACA, UBR4, UBXN11, UBXN2B, UBXN6, UNC119, USH1C, USH1G, USP20, USP26, USP33, USP50, USP9X, UTRN, UXT, VASH2, VASP, VCL, VIL1, VIM, VPS4A, WAS, WASF1, WASF2, WASF3, WASH2P, WASH3P, WASHC1, WASL, WDPCP, WDR1, WDR11, WDR19, WDR35, WDR47, WDR62, WDR73, WDR90, WIPF1, WIPF2, WIPI1, WNK1, WRAP73, XRCC2
- YES1, YPEL5, ZFYVE19, ZFYVE26, ZMYND10, ZNF185, ZNF207, ZNF365, ZW10, ZYX